CMP-3-deoxy-D-manno-octulosonate biosynthesis in Chromohalobacter israelensis (strain ATCC BAA-138 / DSM 3043 / CIP 106854 / NCIMB 13768 / 1H11) (Chromohalobacter salexigens)

Class: Nucleotide-sugar biosynthesis

Sub-pathway: CMP-3-deoxy-D-manno-octulosonate from 3-deoxy-D-manno-octulosonate and CTP
Step 1 of 1: 3-deoxy-manno-octulosonate cytidylyltransferase, gene kdsB (Csal_1589), UniProt Q1QX66, EC 2.7.7.38
  3-deoxy-alpha-D-manno-oct-2-ulosonate + CTP = CMP-3-deoxy-beta-D-manno-octulosonate + diphosphate [RHEA:23448]
  Location: Cytoplasm
  Evidence for the pathway: by sequence model
